Text mining of the figure suggests these Homo sapiens genes: SIRT1, TET2, CDKN2A, CDK4

Caption: The role of SIRT1-TET2-CDKN2A/p16INK4a pathway in dopaminergic neurons. MPP+ treatment decreased SIRT1 expression and then promotes TET2 hyperacetylation, resulting in the increased stability of TET2 protein. Excess TET2 protein induce DNA demethylation and TET2 targeted gene expression, including CDKN2A. The elevated protein level of p16INK4a (One of the two proteins CDKN2A encodes) inhibit CDK4 and then reduce the pRb protein level, which allows cell cycle arrest and induces cell apoptosis of PD SH-SY5Y cells. Conversely, activation of endogenous SIRT1 by resveratrol (RV) leads to CDKN2A DNA hypermethylation due to the decreased TET2 protein levels, which relieves the inhibitory effect on CDK4 and upregulation of pRb, allowing cell proliferation and growth. Similar effects are observed for inhibition of endogenous TET2 enzyme activity with TET2 inhibitor.
Paper: SIRT1 Deacetylates TET2 and Promotes Its Ubiquitination Degradation to Achieve Neuroprotection Against Parkinson's Disease. Xuan Li, et al. Front Neurol. 2021;12:652882. PMC8082066, F7
Pathway figure: SIRT1 Deacetylates TET2 and Promotes Its Ubiquitination Degradation to Achieve Neuroprotection Against Parkinson's Disease
